TG (thyroglobulin)
Signalling relations curated in SPIKE. Organism: Homo sapiens.

- Upstream: PAX8 regulates (effect not stated) TG by transcription regulation [Zannini 1992, PMID 1508216] [Fabbro 1998, PMID 9845675]
- Upstream: HHEX regulates (effect not stated) TG by transcription regulation [Pellizzari 2000, PMID 10871399]
- Interacts with: LRP2 (IP) [PMID 16713569]